A compound

Properties:
  Formula: C24H40N7O18P3S
  Exact mass: 839.1363
  Mol weight: 839.60

Reactions:
  this compound + Propanoate <=> (S)-Lactate + Propanoyl-CoA (R01449, EC 2.8.3.1)
  this compound <=> Propenoyl-CoA + H2O (R02963, EC 4.2.1.54)
  this compound + Acetate <=> (S)-Lactate + Acetyl-CoA (R05508, EC 2.8.3.1)

Pathways:
  Propanoate metabolism (map00640)
  Styrene degradation (map00643)
  Metabolic pathways (map01100)
  Microbial metabolism in diverse environments (map01120)

Classification:
  Lipids > FA  Fatty acyls > FA07 Fatty esters > FA0705 Fatty acyl CoAs

This compound is Lactoyl-CoA.
KEGG compound C00827

Cross-references:
  PubChem: 4085
  ChEBI: 15529
  LIPIDMAPS: LMFA07050151 LMFA07050339
  PDB-CCD: UQ3[PDBj]
  J-GLOBAL: J2.660.140A
